ttc26 (ZFIN:ZDB-GENE-041212-41)
GO-CAM causal activity model. Organism: Danio rerio.

Annotated activities:
- ift56 acts causally upstream of or within cilium assembly [mutant phenotype: PMID 22718903]
- ift56 acts causally upstream of or within photoreceptor cell outer segment organization [mutant phenotype: PMID 22718903]
- ift56 acts causally upstream of or within pronephric duct morphogenesis [mutant phenotype: PMID 22718903]